EC 1.5.3.5: (S)-6-hydroxynicotine oxidase (BRENDA) (part 2 of 2)
Reaction: (S)-6-hydroxynicotine + H2O + O2 = 1-(6-hydroxypyridin-3-yl)-4-(methylamino)butan-1-one + H2O2

pH optimum:
- 7; Shinella sp. [Qiu 2014]
- 7-7.5; Pseudomonas sp. JY-Q [Li 2021]
- 7-7.5 (assay at); Agrobacterium tumefaciens, Paenarthrobacter nicotinovorans [Wang 2012]
- 7.5; Pseudomonas sp. JY-Q [Li 2021]
- 7.5 (assay at); Paenarthrobacter nicotinovorans [Dai 1968, Decker 1965]
- 8; Ochrobactrum sp. SJY1 [Yu 2015]
- 8 (assay at); Paenarthrobacter nicotinovorans [Fitzpatrick 2017]
- 9.2 (assay at); Paenarthrobacter nicotinovorans [Schenk 1998]

pH range:
- 7-9 (pH 7.0: about 65% of maximal activity, pH 9.0: about 25% of maximal activity); Ochrobactrum sp. SJY1 [Yu 2015]

Temperature optimum:
- 25 °C (assay at); Paenarthrobacter nicotinovorans [Fitzpatrick 2017]
- 30 °C (assay at); Agrobacterium tumefaciens, Paenarthrobacter nicotinovorans [Wang 2012]
- 35 °C; Pseudomonas sp. JY-Q [Li 2021]
- 40 °C; Pseudomonas sp. JY-Q [Li 2021]
- 40 °C (assay at); Shinella sp. [Qiu 2014]
- 45 °C; Ochrobactrum sp. SJY1 [Yu 2015]

Temperature range:
- 15-65 °C (15°C: about 40% of maximal activity, 65°C: about 55% of maximal activity); Ochrobactrum sp. SJY1 [Yu 2015]
- 20-50 °C (20°C: about 65% of maximal activity, 50°C: about 70% of maximal activity); Shinella sp. [Qiu 2014]

pH stability:
- 10 (40°C, 1 h, about 30% loss of activity); Shinella sp. [Qiu 2014]
- 5 (40°C, 1 h, about 50% loss of activity); Shinella sp. [Qiu 2014]
- 5 (very unstable below pH 5); Paenarthrobacter nicotinovorans [Decker 1967]
- 6-9 (very unstable under pH 6); Paenarthrobacter nicotinovorans [Dai 1968]
- 7-8 (40°C, 1 h, no loss of activity); Shinella sp. [Qiu 2014]

Thermal stability:
- 40 °C (75% activity after 15 min); Paenarthrobacter nicotinovorans [Dai 1968]
- 5-40 °C (1 h, no loss of activity); Shinella sp. [Qiu 2014]
- 50 °C (1 h, about 15% loss of activity); Shinella sp. [Qiu 2014]
- 50 °C (9% activity after 5 min); Paenarthrobacter nicotinovorans [Dai 1968]
- 60 °C (1 h, about 65% loss of activity); Shinella sp. [Qiu 2014]
- 60 °C (2% activity after 5 min); Paenarthrobacter nicotinovorans [Dai 1968]
- 60 °C (38% residual activity after 120 min); Pseudomonas sp. JY-Q [Li 2021]
- 60 °C (50% residual activity after 35 min); Pseudomonas sp. JY-Q [Li 2021]

Storage:
- 0°C, saturated ammonium sulfate solution, 2 weeks, little inactivation; Paenarthrobacter nicotinovorans [Dai 1968]

Crystal structure:
- forms hexagonal crystals in ammonium sulfate solution; Paenarthrobacter nicotinovorans [Dai 1968]
- hanging-drop vapor diffusion method, X-ray crystal structures of the N462V and N462Y/W427Y variants complexed with (S)-nicotine (at 2.7 and 2.3 A resolution, respectively) reveal no significant active-site rearrangements; Pseudomonas putida [Tararina 2021]
- His-tagged and untagged free enzyme and complex of dithionite-reduced 6HLNO with the natural substrate 6-hydroxy-L-nicotine X-ray diffraction structure determination and analysis at 1.95 A and 2.05 A resolution, respectively, combined isomorphous/multiple-wavelength anomalous dispersion phasing; Paenarthrobacter nicotinovorans [Kachalova 2010]
- to 1.95 A resolution. A diacylglycerophospholipid molecule is non-covalently bound to each protomer of 6HLNO. The fatty acid chains occupy hydrophobic channels that penetrate deep into the interior of the substrate-binding domain of each subunit. The solvent-exposed glycerophosphate moiety is located at the subunit-subunit interface. In the crystal structure of a complex of dithionite-reduced 6HLNO with the natural substrate 6-hydroxy-L-nicotine at 2.05 A resolution, the location of the substrate in a tight cavity suggests that the binding geometry of this unproductive complex may be closely similar as under oxidizing conditions. A comparison of the substrate-binding modes of 6HLNO and 6-hydroxy-D-nicotine oxidase, EC 1.5.3.6, based on models of complexes with the D-substrate, suggests that the two enzymes orient the enantiomeric substrates in mirror symmetry with respect to the plane of the flavin; Paenarthrobacter nicotinovorans [Kachalova 2010]

Cloning:
- expressed in Escherichia coli JM105; Paenarthrobacter nicotinovorans [Schenk 1998]
- expressed in Escherichia coli JM109; Paenarthrobacter nicotinovorans [Schenk 1999]
- expressed in Escherichia coli K12 strain HB101; Paenarthrobacter nicotinovorans [Brandsch 1987]
- expressed in Escherichia coli XL10-Gold cells; Paenarthrobacter nicotinovorans [Ganas 2009]
- expression in Escherichi coli; Paenarthrobacter nicotinovorans [Fitzpatrick 2017]
- expression in Escherichia coli; Paenarthrobacter nicotinovorans, Pseudomonas sp. JY-Q [Kachalova 2010, Li 2021]
- expression in Escherichia coli BL21(DE3); Ochrobactrum sp. SJY1 [Yu 2015]
- expression in Sphingomonas aquatilis, Escherichia coli strains are not suitable for expression; Sphingomonas melonis [Wang 2017]
- overexpressed in Escherichia coli BL21(DE3) as a C-terminal His6-tagged fusion protein; Shinella sp. [Qiu 2014]

Purification:
- partially; Paenarthrobacter nicotinovorans [Decker 1965]
- recombinant protein; Pseudomonas sp. JY-Q [Li 2021]

Names used:
- 6-HLNO; Paenarthrobacter nicotinovorans [Yildiz 2021]
- 6-hydroxy-L-nicotine oxidase; Paenarthrobacter nicotinovorans, Agrobacterium tumefaciens, Ochrobactrum sp. SJY1 [Ganas 2009, Kachalova 2010, Wang 2012, Kachalova 2011, Yu 2015]
- 6HLNO; Paenarthrobacter nicotinovorans, Agrobacterium tumefaciens, Ochrobactrum sp. SJY1 [Ganas 2009, Kachalova 2010, Wang 2012, Kachalova 2011, Yu 2015]
- flavoprotein nicotine oxidoreductase; Pseudomonas putida [Tararina 2021]
- L-6-hydroxynicotine oxidase; Paenarthrobacter nicotinovorans [Fitzpatrick 2017]
- LHNO; Paenarthrobacter nicotinovorans [Fitzpatrick 2017]
- MAO; Paenarthrobacter nicotinovorans [Kachalova 2011]
- NdpB; Sphingomonas melonis [Wang 2017]
- NicA2; Pseudomonas putida, Pseudomonas sp. JY-Q [Tararina 2021, Li 2021]
- NOX; Pseudomonas sp. JY-Q [Li 2021]
- VppB; Ochrobactrum sp. SJY1 [Yu 2015]

kcat/KM Value [1/(mM*s)]:
- 0.195 (pH 7.0, 40°C); Shinella sp. [Qiu 2014]
- 379 (pH 7.0, 40°C); Shinella sp. [Qiu 2014]

References:
[Schenk 1998] Schenk, S.; Hoelz, A.; Krauss, B.; Decker, K. Gene structures and properties of enzymes of the plasmid-encoded nicotine catabolism of Arthrobacter nicotinovorans (1998), J. Mol. Biol., 284, 1323-1339.
[Brandsch 1987] Brandsch, R.; Hinkkanen, A.E.; Mauch, L.; Nagursky, H.; Decker, K. 6-Hydroxy-D-nicotine oxidase of Arthrobacter oxidans. Gene structure of the flavoenzyme and its relationship to 6-hydroxy-L-nicotine oxidase (1987), Eur. J. Biochem., 167, 315-320.
[Dai 1968] Dai, V.D.; Decker, K.; Sund, H. Purification and properties of L-6-hydroxynicotine oxidase (1968), Eur. J. Biochem., 4, 95-102.
[Decker 1967] Decker, K.; Dai, V.D. Mechanism and specifcity of L- and D-6-hydroxynicotine oxidase (1967), Eur. J. Biochem., 3, 132-138.
[Decker 1965] Decker, K.; Bleeg, H. Induction and purification of stereospecific nicotine oxidizing enzymes from Arthrobacter oxidans (1965), Biochim. Biophys. Acta, 105, 313-324.
[Schenk 1999] Schenk, S.; Decker, K. Horizontal gene transfer involved in the convergent evolution of the plasmid-encoded enantioselective 6-hydroxynicotine oxidases (1999), J. Mol. Evol., 48, 178-186.
[Ganas 2009] Ganas, P.; Brandsch, R. Uptake of L-nicotine and of 6-hydroxy-L-nicotine by Arthrobacter nicotinovorans and by Escherichia coli is mediated by facilitated diffusion and not by passive diffusion or active transport (2009), Microbiology, 155, 1866-1877.
[Kachalova 2010] Kachalova, G.S.; Bourenkov, G.P.; Mengesdorf, T.; Schenk, S.; Maun, H.R.; Burghammer, M.; Riekel, C.; Decker, K.; Bartunik, H.D. Crystal structure analysis of free and substrate-bound 6-hydroxy-L-nicotine oxidase from Arthrobacter nicotinovorans (2010), J. Mol. Biol., 396, 785-799.
[Wang 2012] Wang, S.; Huang, H.; Xie, K.; Xu, P. Identification of nicotine biotransformation intermediates by Agrobacterium tumefaciens strain S33 suggests a novel nicotine degradation pathway (2012), Appl. Microbiol. Biotechnol., 95, 1567-1578.
[Kachalova 2011] Kachalova, G.; Decker, K.; Holt, A.; Bartunik, H.D. Crystallographic snapshots of the complete reaction cycle of nicotine degradation by an amine oxidase of the monoamine oxidase (MAO) family (2011), Proc. Natl. Acad. Sci. USA, 108, 4800-4805.
[Qiu 2014] Qiu, J.; Wei, Y.; Ma, Y.; Wen, R.; Wen, Y.; Liu, W. A novel (S)-6-hydroxynicotine oxidase gene from Shinella sp. strain HZN7 (2014), Appl. Environ. Microbiol., 80, 5552-5560 .
[Yu 2015] Yu, H.; Tang, H.; Zhu, X.; Li, Y.; Xu, P. Molecular mechanism of nicotine degradation by a newly isolated strain, Ochrobactrum sp. strain SJY1 (2015), Appl. Environ. Microbiol., 81, 272-281 .
[Fitzpatrick 2017] Fitzpatrick, P.F.; Chadegani, F.; Zhang, S.; Dougherty, V. Mechanism of flavoprotein L-6-hydroxynicotine oxidase pH and solvent isotope effects and identification of key active site residues (2017), Biochemistry, 56, 869-875 .
[Tararina 2021] Tararina, M.A.; Dam, K.K.; Dhingra, M.; Janda, K.D.; Palfey, B.A.; Allen, K.N. Fast kinetics reveals rate-limiting oxidation and the role of the aromatic cage in the mechanism of the nicotine-degrading enzyme NicA2 (2021), Biochemistry, 60, 259-273 .
[Wang 2017] Wang, H.; Zhi, X.; Qiu, J.; Shi, L.; Lu, Z. Characterization of a novel nicotine degradation gene cluster ndp in Sphingomonas melonis TY and its evolutionary analysis (2017), Front. Microbiol., 8, 337 .
[Yildiz 2021] Yildiz, I.; Yildiz, B.S. Mechanistic study of L-6-hydroxynicotine oxidase by DFT and ONIOM methods (2021), J. Mol. Model., 27, 53 .
[Li 2021] Li, J.; Shen, M.; Chen, Z.; Pan, F.; Yang, Y.; Shu, M.; Chen, G.; Jiao, Y.; Zhang, F.; Linhardt, R.; Zhong, W. Expression and functional identification of two homologous nicotine dehydrogenases, NicA2 and Nox, from Pseudomonas sp. JY-Q (2021), Protein Expr. Purif., 178, 105767 .